# psilocybin synthase
KEGG ortholog K22436
Symbol: PSIM
EC: 2.1.1.345

Reactions catalysed
2 S-Adenosyl-L-methionine + Norbaeocystin <=> 2 S-Adenosyl-L-homocysteine + Psilocybin (R11934)
S-Adenosyl-L-methionine + Norbaeocystin <=> S-Adenosyl-L-homocysteine + Baeocystin (R11935)
S-Adenosyl-L-methionine + Baeocystin <=> S-Adenosyl-L-homocysteine + Psilocybin (R11936)

Pathways
Indole alkaloid biosynthesis (map00901)
Metabolic pathways (map01100)
Biosynthesis of secondary metabolites (map01110)

Modules
Psilocybin biosynthesis, tryptophan => psilocybin (M00962)

Functional classification
Enzymes > 2. Transferases > 2.1  Transferring one-carbon groups > 2.1.1  Methyltransferases > 2.1.1.345  psilocybin synthase

Cross-references
COG: COG3129

References
Fricke J et al. Enzymatic Synthesis of Psilocybin. Angew Chem Int Ed Engl 56:12352-12355 (2017) doi:10.1002/anie.201705489
